Organism: Homo sapiens
Source: HGNC, functional category of intercellular communication
Parent category: transporter

Members (4):
- BEST1, BEST2, BEST3, BEST4

Category: bestrophin